Regulon: YtrA regulon
Species: Listeria innocua Clip11262
Database: RegPrecise 3
Biological process: Multidrug resistance; Multidrug efflux
Regulator family: GntR/Others
Regulator locus tag: lin2343
Regulog: YtrA - Listeriaceae
Regulator type: Transcription factor
Size: 3 genes in 1 operons
Method: comparative genomics reconstruction; positions are relative to the first gene's start codon

Regulated operons:
Operon ytrA-ytrB-ytrC
  Site: TACTGTACTATTATAACTAGTACAATT at -66 (score 7)
  ytrA (lin2343): Transcriptional regulator, GntR family
  ytrB (lin2342): ABC transporter, ATP-binding protein
  ytrC (lin2341): ABC transporter permease protein
